MAGEA9B (Homo sapiens): relations recorded in Comparative Toxicogenomics Database

MAGEA9B is affected by 5-aza-2'-deoxycytidine [PMID 18240144]; Cuprizon [PMID 34122009]; benzatropine [PMID 34122009]; valproic acid [PMID 29154799].